UV-DDB complex
Homo sapiens, CORUM

UV irradiation stimulates the interaction between the UV-DDB complex and PARP1 on chromatin. PARP1 promotes nucleotide excision repair through DDB2 stabilization. (PMID:23045548)

Functions: DNA repair; DNA damage response; response to UV; UV-damage excision repair
Cell line: MRC5 cells, UV-irradiated
Purification: anti tag coimmunoprecipitation
Reference: PMID 23045548

Subunits (8):
- COPS4 (COP9 signalosome subunit 4): COP9 signalosome complex subunit 4
- CUL4A (cullin 4A): Cullin-4A
- COPS7A (COP9 signalosome subunit 7A): COP9 signalosome complex subunit 7a
- GPS1 (G protein pathway suppressor 1): COP9 signalosome complex subunit 1
- DDB2 (damage specific DNA binding protein 2): DNA damage-binding protein 2
- PARP1 (poly(ADP-ribose) polymerase 1): Poly [ADP-ribose] polymerase 1
- DDB1 (damage specific DNA binding protein 1): DNA damage-binding protein 1
- CUL4B (cullin 4B): Cullin-4B
